# HOXD4-MEIS1-PBX1 complex

Organism: Homo sapiens
Source: CORUM
Cell line: HEK293 cells
Purification: comigration in non denaturing gel electrophoresis
Reference: PMID 10523646

MEIS1 and PBX1 are non-DNA-binding partners in the protein complex. DNA binding is required for the formation of the complex.

Subunits (3):
- HOXD4 (homeobox D4): Homeobox protein Hox-D4
- MEIS1 (Meis homeobox 1): Homeobox protein Meis1
- PBX1 (PBX homeobox 1): Pre-B-cell leukemia transcription factor 1

Functions: regulation of DNA-templated transcription
